A compound

## Properties
* Formula: C12H31N5
* Exact mass: 245.2579
* Mol weight: 245.41

## Reactions
* S-Adenosylmethioninamine + Norspermine <=> 5'-Methylthioadenosine + this compound + H+ (R11089, EC 2.5.1.127)

This compound is Caldopentamine.
KEGG compound C21100
Also called: N-(3-Aminopropyl)-N'-{3-[(3-aminopropyl)amino]propyl}-1,3-propanediamine

## Cross-references
* PubChem: 312642069
